Regulon: aseR regulon
Species: Bacillus subtilis 168
Database: SubtiWiki
Description: transcriptional repressor (ArsR family)
Regulator gene: transcriptional regulator (metals sensing ArsR-SmtB repressors family)
Function: regulation of As (III) efflux
Locus: BSU_05330

Repressed targets (4):
Operon aseR-aseA-ydzS/1-ydzS/2
  - aseR (BSU_05330), transcriptional repressor (ArsR family)
  - aseA (BSU_05340), As(III) efflux pump
  - ydzS/1 (BSU_05343), unknown
  - ydzS/2 (BSU_05344), unknown
